Relations of Homo sapiens STK24 in HumanCyc, through Pathway Commons
The pairs below are inferred automatically from reactions and complexes. Any citations are for those, not for the pair itself.

STK24 catalyses a step that follows the step catalysed by OGA [PMID 11788610].